ModelSEED biochemistry: compounds

Soyasapogenol F (cpd17552): formula C30H50O3, charge 0; SMILES CC1(C)CC2=C3CC[C@@H]4[C@@]5(C)CC[C@H](O)[C@](C)(CO)[C@@H]5CC[C@@]4(C)[C@]3(C)CC[C@@]2(C)[C@H](O)C1; InChIKey FAQHDLWADGCEMS-ZMNQYPNASA-N; synonyms Soyasapogenol B1; KEGG C17421
Sapogenol C (cpd17553): formula C30H48O2, charge 0; SMILES CC1(C)C=C[C@]2(C)CC[C@]3(C)C(=CC[C@@H]4[C@@]5(C)CC[C@H](O)[C@](C)(CO)[C@@H]5CC[C@]43C)[C@@H]2C1; InChIKey VNGUCOGHCJHFID-FLZFTVBESA-N; synonyms Soyasapogenol C; KEGG C17422
Soyasapogenol D (cpd17554): formula C31H52O3, charge 0; SMILES CO[C@@H]1CC(C)(C)CC2=C3CC[C@@H]4[C@@]5(C)CC[C@H](O)[C@](C)(CO)[C@@H]5CC[C@@]4(C)[C@]3(C)CC[C@]21C; InChIKey JAQZKPHHLRTVCY-ZHRKTGFNSA-N; KEGG C17423
Lindenenone (cpd17555): formula C15H16O2, charge 0; SMILES CC1=C2C(=O)c3c(C)coc3C[C@@]2(C)[C@@H]2C[C@H]12; InChIKey JWUZQAFWZLAXJS-FCHSOHFDSA-N; KEGG C17424
Linderalactone (cpd17556): formula C15H16O3, charge 0; SMILES C/C1=C/CCC2=C[C@@H](OC2=O)c2c(C)coc2C1; InChIKey LWCKQMHMTSRRAA-VVOKDJNJSA-N; KEGG C17425
Dicentrine (cpd17557): formula C20H22NO4, charge 1; SMILES COc1cc2c(cc1OC)-c1c3c(cc4c1[C@H](C2)[NH+](C)CC4)OCO3; InChIKey YJWBWQWUHVXPNC-AWEZNQCLSA-O; KEGG C17426
Kanokonol (cpd17558): formula C15H26O2, charge 0; SMILES CC(C)[C@@H]1CC[C@]2(CO)CCCC(=O)[C@]2(C)C1; InChIKey SJKFIHGLULSUCA-SNPRPXQTSA-N; KEGG C17427
Kanokoside A (cpd17559): formula C21H32O12, charge 0; SMILES CC(C)CC(=O)O[C@@H]1OC=C(CO[C@@H]2O[C@H](CO)[C@@H](O)[C@H](O)[C@H]2O)[C@H]2[C@@H]3O[C@@H]3[C@@](O)(CO)[C@@H]12; InChIKey CHSDMOZSQFIUGK-MZHNZBIYSA-N; KEGG C17428
Kanokoside B (cpd17560): formula C21H34O12, charge 0; SMILES CC(C)CC(=O)O[C@@H]1OC=C(CO[C@@H]2O[C@H](CO)[C@@H](O)[C@H](O)[C@H]2O)[C@H]2C[C@H](O)[C@](O)(CO)[C@@H]12; InChIKey HOCKGUMMVOPFFC-RHMPUOGUSA-N; synonyms Suspensolide F; KEGG C17429
Kanokoside C (cpd17561): formula C27H42O17, charge 0; SMILES CC(C)CC(=O)O[C@@H]1OC=C(CO[C@@H]2O[C@H](CO[C@@H]3O[C@H](CO)[C@@H](O)[C@H](O)[C@H]3O)[C@@H](O)[C@H](O)[C@H]2O)[C@H]2[C@@H]3O[C@@H]3[C@@](O)(CO)[C@@H]12; InChIKey ZTHFWSGQXKJHJD-WWSDMLAVSA-N; KEGG C17430
Kanokoside D (cpd17562): formula C27H44O16, charge 0; SMILES CC(C)CC(=O)O[C@@H]1OC=C(CO[C@@H]2O[C@H](CO[C@@H]3O[C@H](CO)[C@@H](O)[C@H](O)[C@H]3O)[C@@H](O)[C@H](O)[C@H]2O)[C@H]2C[C@H](O)[C@@H](CO)[C@@H]12; InChIKey AKTRFOPOAKDICT-GHHIWPQQSA-N; KEGG C17431
Tricosane (cpd17563): formula C23H48, charge 0; SMILES CCCCCCCCCCCCCCCCCCCCCCC; InChIKey FIGVVZUWCLSUEI-UHFFFAOYSA-N; synonyms n-tricosane; KEGG C17433; MetaCyc CPD-7947; reaction: H+ + tetracosanal <=> CO + Tricosane (rxn28934)
Polygalacin D (cpd17571): formula C57H92O27, charge 0; SMILES C[C@@H]1O[C@@H](O[C@H]2[C@H](OC(=O)[C@]34CCC(C)(C)C[C@H]3C3=CC[C@@H]5[C@@]6(C)C[C@H](O)[C@H](O[C@@H]7O[C@H](CO)[C@@H](O)[C@H](O)[C@H]7O)[C@](C)(CO)[C@@H]6CC[C@@]5(C)[C@]3(C)C[C@H]4O)OC[C@H](O)[C@@H]2O)[C@H](O)[C@H](O)[C@H]1O[C@@H]1OC[C@@H](O)[C@H](O[C@@H]2OC[C@](O)(CO)[C@H]2O)[C@H]1O; InChIKey BDCUGHMNUOTFKX-DDRWPPTGSA-N; KEGG C17441
Isomatrine (cpd17572): formula C15H25N2O, charge 1; SMILES O=C1CCC[C@@H]2[C@@H]3CCC[NH+]4CCC[C@H](CN12)[C@H]34; InChIKey ZSBXGIUJOOQZMP-QVHKTLOISA-O; KEGG C17442
Platycodin A (cpd17573): formula C59H94O29, charge 0; SMILES CC(=O)O[C@H]1[C@H](O[C@H]2[C@H](OC(=O)[C@]34CCC(C)(C)C[C@H]3C3=CC[C@@H]5[C@@]6(C)C[C@H](O)[C@H](O[C@@H]7O[C@H](CO)[C@@H](O)[C@H](O)[C@H]7O)C(CO)(CO)[C@@H]6CC[C@@]5(C)[C@]3(C)C[C@H]4O)OC[C@H](O)[C@@H]2O)O[C@@H](C)[C@H](O[C@@H]2OC[C@@H](O)[C@H](O[C@@H]3OC[C@](O)(CO)[C@H]3O)[C@H]2O)[C@H]1O; InChIKey CNHZRRBWLMSLDX-WNHLAMKZSA-N; KEGG C17443
Kurarinol (cpd17574): formula C26H32O7, charge 0; SMILES C=C(C)[C@H](CCC(C)(C)O)Cc1c(O)cc(OC)c2c1O[C@H](c1ccc(O)cc1O)CC2=O; InChIKey XMUPAAIHKAIUSU-QRQCRPRQSA-N; KEGG C17444
Kuraridinol (cpd17575): formula C26H32O7, charge 0; SMILES C=C(C)C(CCC(C)(C)O)Cc1c(O)cc(OC)c(C(=O)/C=C/c2ccc(O)cc2O)c1O; InChIKey YXLKVASXUULQJH-VQHVLOKHSA-N; KEGG C17445
Kurarinone (cpd17576): formula C26H30O6, charge 0; SMILES C=C(C)[C@H](CC=C(C)C)Cc1c(O)cc(OC)c2c1O[C@H](c1ccc(O)cc1O)CC2=O; InChIKey LTTQKYMNTNISSZ-MWTRTKDXSA-N; KEGG C17446
Panaxynol (cpd17577): formula C17H24O, charge 0; SMILES C=C[C@H](O)C#CC#CC/C=C\CCCCCCC; InChIKey UGJAEDFOKNAMQD-MQNTZWLQSA-N; synonyms (+)-Falcarinol; (3S,9Z)-1,9-Heptadecadiene-4,6-diyn-3-ol; KEGG C17447
Smilaxsaponin (cpd17578): synonyms Diosgenin glycoside; KEGG C17448
Astilbin (cpd17579): formula C21H22O11, charge 0; SMILES C[C@@H]1O[C@@H](O[C@H]2C(=O)c3c(O)cc(O)cc3O[C@@H]2c2ccc(O)c(O)c2)[C@H](O)[C@H](O)[C@H]1O; InChIKey ZROGCCBNZBKLEL-MPRHSVQHSA-N; KEGG C17449
Rehmaionoside A (cpd17580): formula C19H34O8, charge 0; SMILES C[C@H](O)/C=C/[C@@]1(O)C(C)(C)CCC[C@@]1(C)O[C@@H]1O[C@H](CO)[C@@H](O)[C@H](O)[C@H]1O; InChIKey ICINSKFENWFTQI-UNYLSTHLSA-N; KEGG C17450
Rehmaionoside B (cpd17581): formula C19H34O8, charge 0; SMILES C[C@@H](O)/C=C/[C@@]1(O)C(C)(C)CCC[C@@]1(C)O[C@@H]1O[C@H](CO)[C@@H](O)[C@H](O)[C@H]1O; InChIKey ICINSKFENWFTQI-BHYGOWNVSA-N; KEGG C17451
Rehmaionoside C (cpd17582): formula C19H32O8, charge 0; SMILES CC(=O)/C=C/[C@@]1(O)C(C)(C)CCC[C@@]1(C)O[C@@H]1O[C@H](CO)[C@@H](O)[C@H](O)[C@H]1O; InChIKey UUBHXYINEPOWQI-XHWTUMPSSA-N; KEGG C17452
Paeonilactone A (cpd17583): formula C10H14O4, charge 0; SMILES C[C@H]1C(=O)O[C@@H]2C[C@](C)(O)C(=O)C[C@@H]21; InChIKey NODZICYHUGDVAM-IBNKKVAHSA-N; KEGG C17454
Paeonilactone B (cpd17584): formula C10H12O4, charge 0; SMILES C=C1C(=O)O[C@@H]2C[C@](C)(O)C(=O)C[C@H]12; InChIKey GFSTVWDPRTWASK-XSSZXYGBSA-N; KEGG C17455
Paeonilactone C (cpd17585): formula C17H18O6, charge 0; SMILES C[C@]1(O)C[C@H]2OC(=O)[C@H](COC(=O)c3ccccc3)[C@H]2CC1=O; InChIKey BDKBBWGLLDEQEV-ZFRZLUBXSA-N; KEGG C17456
Gallotannin (cpd17586): formula C27H24O18, charge 0; SMILES O=C(OC[C@H]1O[C@@H](OC(=O)c2cc(O)c(O)c(O)c2)[C@H](O)[C@@H](OC(=O)c2cc(O)c(O)c(O)c2)[C@@H]1O)c1cc(O)c(O)c(O)c1; InChIKey RNKMOGIPOMVCHO-SJMVAQJGSA-N; synonyms 1,3,6-Tri-o-galloyl-beta-D-glucose; KEGG C17458
Alisol A (cpd17587): formula C30H50O5, charge 0; SMILES CC(C[C@H](O)[C@@H](O)C(C)(C)O)C1=C2C[C@H](O)[C@H]3[C@@]4(C)CCC(=O)C(C)(C)[C@@H]4CC[C@]3(C)[C@@]2(C)CC1; InChIKey HNOSJVWYGXOFRP-LYNXEXFZSA-N; KEGG C17459
Alisol B (cpd17588): formula C30H48O4, charge 0; SMILES C[C@H](C[C@H](O)[C@H]1OC1(C)C)C1=C2C[C@H](O)[C@H]3[C@@]4(C)CCC(=O)C(C)(C)[C@@H]4CC[C@]3(C)[C@@]2(C)CC1; InChIKey GBJKHDVRXAVITG-UNPOXIGHSA-N; KEGG C17460
Alisol C (cpd17589): formula C30H46O5, charge 0; SMILES CC(C[C@H](O)[C@H]1OC1(C)C)C1=C2C[C@H](O)[C@H]3[C@@]4(C)CCC(=O)C(C)(C)[C@@H]4CC[C@]3(C)[C@@]2(C)CC1=O; InChIKey DORJGGFFCMZTHW-NKZIGPMOSA-N; KEGG C17461
Alismol (cpd17590): formula C15H24O, charge 0; SMILES C=C1CCC(C(C)C)=CC2[C@@H]1CC[C@@]2(C)O; InChIKey BUPJOLXWQXEJSQ-GIJJTGMTSA-N; KEGG C17462
Nupharidine (cpd17591): formula C15H23NO2, charge 0; SMILES C[C@H]1CC[C@H]2[C@H](C)CC[C@@H](c3ccoc3)[N@@+]2([O-])C1; InChIKey HISDAJRMKAJROU-PTNZTPPNSA-N; KEGG C17463
Nupharamine (cpd17592): formula C15H26NO2, charge 1; SMILES C[C@@H]1CC[C@@H](c2ccoc2)[NH2+][C@H]1CCC(C)(C)O; InChIKey BHBDCRJVCZOPFM-XBFCOCLRSA-O; KEGG C17464
Parishin B (cpd17593): formula C32H39O19, charge -1; SMILES O=C([O-])CC(O)(CC(=O)OCc1ccc(O[C@@H]2O[C@H](CO)[C@@H](O)[C@H](O)[C@H]2O)cc1)C(=O)OCc1ccc(O[C@@H]2O[C@H](CO)[C@@H](O)[C@H](O)[C@H]2O)cc1; InChIKey UNLDMOJTKKEMOG-IWOWLDPGSA-M; KEGG C17465
Parishin C (cpd17594): formula C32H39O19, charge -1; SMILES O=C(CC(O)(CC(=O)OCc1ccc(O[C@H]2O[C@H](CO)[C@@H](O)[C@H](O)[C@H]2O)cc1)C(=O)[O-])OCc1ccc(O[C@@H]2O[C@H](CO)[C@@H](O)[C@H](O)[C@H]2O)cc1; InChIKey PMVCHAWVCIWVLP-YVZHTWNFSA-M; KEGG C17466
p-Hydroxybenzyl alcohol (cpd17595): formula C7H8O2, charge 0; BiGG 4hba
Methylprotodioscin (cpd17596): formula C52H86O22, charge 0; SMILES CO[C@]1(CC[C@@H](C)CO[C@@H]2O[C@H](CO)[C@@H](O)[C@H](O)[C@H]2O)O[C@H]2C[C@H]3[C@@H]4CC=C5C[C@@H](O[C@@H]6O[C@H](CO)[C@@H](O[C@@H]7O[C@@H](C)[C@H](O)[C@@H](O)[C@H]7O)[C@H](O)[C@H]6O[C@@H]6O[C@@H](C)[C@H](O)[C@@H](O)[C@H]6O)CC[C@]5(C)[C@H]4CC[C@]3(C)[C@H]2[C@@H]1C; InChIKey HSSJYSJXBOCKQM-GVTGEURHSA-N; KEGG C17468
Pseudoprotodioscin (cpd17597): formula C51H82O21, charge 0; SMILES CC1=C(CC[C@@H](C)CO[C@@H]2O[C@H](CO)[C@@H](O)[C@H](O)[C@H]2O)O[C@H]2C[C@H]3[C@@H]4CC=C5C[C@@H](O[C@@H]6O[C@H](CO)[C@@H](O[C@@H]7O[C@@H](C)[C@H](O)[C@@H](O)[C@H]7O)[C@H](O)[C@H]6O[C@@H]6O[C@@H](C)[C@H](O)[C@@H](O)[C@H]6O)CC[C@]5(C)[C@H]4CC[C@]3(C)[C@@H]12; InChIKey MDCUMTGKKLOMCW-XNVNDPJESA-N; KEGG C17469
Asparasaponin II (cpd17598): formula C45H74O18, charge 0; SMILES C[C@@H](CC[C@@]1(O)O[C@H]2C[C@H]3[C@@H]4CC=C5C[C@@H](O[C@@H]6O[C@H](CO)[C@@H](O[C@@H]7O[C@@H](C)[C@H](O)[C@@H](O)[C@H]7O)[C@H](O)[C@H]6O)CC[C@]5(C)[C@H]4CC[C@]3(C)[C@H]2[C@@H]1C)CO[C@@H]1O[C@H](CO)[C@@H](O)[C@H](O)[C@H]1O; InChIKey RKFMVZQLJBGJKK-AAYAUBGESA-N; KEGG C17470
Ophiopogonone A (cpd17599): formula C18H13O6, charge -1; SMILES Cc1c([O-])cc2occ(Cc3ccc4c(c3)OCO4)c(=O)c2c1O; InChIKey BBYSWXUKFBVXAO-UHFFFAOYSA-M; KEGG C17471
Ophiopogonone B (cpd17600): formula C18H16O5, charge 0; SMILES COc1ccc(Cc2coc3cc(O)c(C)c(O)c3c2=O)cc1; InChIKey DVZDRBCAEIJEEA-UHFFFAOYSA-N; KEGG C17472
Methylophiopogonone A (cpd17601): formula C19H15O6, charge -1; SMILES Cc1c([O-])c(C)c2occ(Cc3ccc4c(c3)OCO4)c(=O)c2c1O; InChIKey AUTZLTCWRDPAPV-UHFFFAOYSA-M; KEGG C17473
Methylophiopogonone B (cpd17602): formula C19H18O5, charge 0; SMILES COc1ccc(Cc2coc3c(C)c(O)c(C)c(O)c3c2=O)cc1; InChIKey BUTFXZVBLOLETI-UHFFFAOYSA-N; KEGG C17474
Ophiopogonanone A (cpd17603): formula C18H16O6, charge 0; SMILES Cc1c(O)cc2c(c1O)C(=O)C(Cc1ccc3c(c1)OCO3)CO2; InChIKey QBRLTNYECODTFP-UHFFFAOYSA-N; KEGG C17475
Osthenol-7-O-beta-D-gentiobioside (cpd17604): formula C26H34O13, charge 0; SMILES CC(C)=CCc1c(O[C@@H]2O[C@H](CO[C@@H]3O[C@H](CO)[C@@H](O)[C@H](O)[C@H]3O)[C@@H](O)[C@H](O)[C@H]2O)ccc2ccc(=O)oc12; InChIKey LCNBLLDTRINYAW-NXEOTYAVSA-N; KEGG C17476
D-Galacturonic acid calcium salt (cpd17605): formula C12H18CaO14, charge 0; SMILES O=C[C@H](O)[C@@H](O)[C@@H](O)[C@H](O)C(=O)[O][Ca][O]C(=O)[C@@H](O)[C@H](O)[C@H](O)[C@@H](O)C=O; InChIKey ILJIJWPWFKABMW-PDCYBDDKSA-L; KEGG C17477
Calcium oxalate (cpd17606): formula C2CaO4, charge 0; SMILES O=C([O-])C(=O)[O-].[Ca+2]; InChIKey QXDMQSPYEZFLGF-UHFFFAOYSA-L; KEGG C17478
Fraxidin (cpd17607): formula C11H10O5, charge 0; SMILES COc1cc2ccc(=O)oc2c(O)c1OC; InChIKey QNFBKOHHLAWWTC-UHFFFAOYSA-N; synonyms 8-Hydroxy-6,7-dimethoxy-2H-1-benzopyran-2-one; KEGG C17479
Isofraxidin (cpd17608): formula C11H10O5, charge 0; SMILES COc1cc2ccc(=O)oc2c(OC)c1O; InChIKey HOEVRHHMDJKUMZ-UHFFFAOYSA-N; synonyms 7-Hydroxy-6,8-dimethoxy-2H-1-benzopyran-2-one; KEGG C17480
(-)-Deltoin (cpd17609): formula C19H20O5, charge 0; SMILES C/C=C(\C)C(=O)OC(C)(C)[C@@H]1Cc2cc3ccc(=O)oc3cc2O1; InChIKey HHNCJFKRMZDTHW-WQRDJFRPSA-N; KEGG C17482
Hamaudol (cpd17610): formula C15H15O5, charge -1; SMILES Cc1cc(=O)c2c([O-])c3c(cc2o1)OC(C)(C)[C@@H](O)C3; InChIKey VOTLUFSYIRHICX-LBPRGKRZSA-M; KEGG C17483
sec-o-Glucosylhamaudol (cpd17611): formula C21H25O10, charge -1; SMILES Cc1cc(=O)c2c([O-])c3c(cc2o1)OC(C)(C)[C@@H](O[C@@H]1O[C@H](CO)[C@@H](O)[C@H](O)[C@H]1O)C3; InChIKey QVUPQEXKTXSMKX-JJDILSOYSA-M; KEGG C17484
Coryneine (cpd17612): formula C11H18NO2, charge 1; SMILES C[N+](C)(C)CCc1ccc(O)c(O)c1; InChIKey VDTBORSEFUUDTP-UHFFFAOYSA-O; KEGG C17486
Platycodin C (cpd17613): formula C59H94O29, charge 0; SMILES CC(=O)O[C@H]1[C@@H](O)[C@H](O[C@H]2[C@H](OC(=O)[C@]34CCC(C)(C)C[C@H]3C3=CC[C@@H]5[C@@]6(C)C[C@H](O)[C@H](O[C@@H]7O[C@H](CO)[C@@H](O)[C@H](O)[C@H]7O)C(CO)(CO)[C@@H]6CC[C@@]5(C)[C@]3(C)C[C@H]4O)OC[C@H](O)[C@@H]2O)O[C@@H](C)[C@@H]1O[C@@H]1OC[C@@H](O)[C@H](O[C@@H]2OC[C@](O)(CO)[C@H]2O)[C@H]1O; InChIKey SDKXNUPDGQJUHA-ACRKBEDHSA-N; KEGG C17487
Furanogermenone (cpd17614): formula C15H20O2, charge 0; SMILES C/C1=C/CC[C@H](C)C(=O)Cc2c(C)coc2C1; InChIKey ZLESWHXADLWJPV-VQNWOSHQSA-N; KEGG C17488
(4S,5S)-(+)-Germacrone 4,5-epoxide (cpd17615): formula C15H22O2, charge 0; SMILES CC(C)=C1C[C@@H]2O[C@@]2(C)CC/C=C(/C)CC1=O; InChIKey DWGVRYKQVZGSIB-ZRDDCUNGSA-N; KEGG C17489
Zedoarol (cpd17616): formula C15H18O3, charge 0; SMILES C=C1Cc2occ(C)c2C(=O)[C@]2(O)[C@@H](C)CC[C@@H]12; InChIKey CKDRPCYJCDMPFO-PGUXBMHVSA-N; KEGG C17490